Organism: Prochlorococcus marinus (strain MIT 9515)

Sub-pathway: (S)-dihydroorotate from bicarbonate
Step 2 of 3: Aspartate carbamoyltransferase catalytic subunit, gene pyrB (P9515_02651), UniProt A2BUL3, EC 2.1.3.2
  carbamoyl phosphate + L-aspartate = N-carbamoyl-L-aspartate + phosphate + H(+) [RHEA:20013]
  Evidence for the pathway: by sequence model

Sub-pathway: UMP from orotate
Step 1 of 2: Orotate phosphoribosyltransferase, gene pyrE (P9515_03081), UniProt A2BUQ6, EC 2.4.2.10
  orotidine 5'-phosphate + diphosphate = orotate + 5-phospho-alpha-D-ribose 1-diphosphate [RHEA:10380]
  Cofactors: Mg(2+)
  Evidence for the pathway: by sequence model
Step 2 of 2: Orotidine 5'-phosphate decarboxylase, gene pyrF (P9515_14891), UniProt A2BY35, EC 4.1.1.23
  orotidine 5'-phosphate + H(+) = UMP + CO2 [RHEA:11596]
  Evidence for the pathway: by sequence model

Pathway: UMP biosynthesis via de novo pathway (pyrimidine metabolism) in Prochlorococcus marinus (strain MIT 9515).
